# Putative elongation factor 1-alpha-like 3 (gene EEF1AL3, UniProt Q5VTE0, HMDBP08366); also called EF-1-alpha-like 3, Eukaryotic elongation factor 1 A-like 3, eEF1A-like 3

Organism: Homo sapiens
Location: Cytoplasm
General function: Involved in GTPase activity
Specific function: This protein promotes the GTP-dependent binding of aminoacyl-tRNA to the A-site of ribosomes during protein biosynthesis
Domains: GTP_EFTU (PF00009), GTP_EFTU_D2 (PF03144), GTP_EFTU_D3 (PF03143)

## Associated metabolites
Guanosine triphosphate

## Gene Ontology
Component: cell part; intracellular part; cytoplasm
Function: pyrophosphatase activity; translation elongation factor activity; translation factor activity, nucleic acid binding; gtpase activity; gtp binding; guanyl ribonucleotide binding; guanyl nucleotide binding; nucleoside-triphosphatase activity; rna binding; purine nucleotide binding; binding; hydrolase activity, acting on acid anhydrides, in phosphorus-containing anhydrides; hydrolase activity, acting on acid anhydrides; nucleic acid binding; hydrolase activity; catalytic activity; nucleotide binding
Process: macromolecule biosynthetic process; cellular macromolecule biosynthetic process; biosynthetic process; metabolic process; translational elongation

## References
PMID 18691976, PMID 15164053, PMID 18083107, PMID 8812466